EC 1.14.19.17: sphingolipid 4-desaturase (BRENDA) (part 1 of 3)
Synonyms: degenerative spermatocyte desaturase, Degs1, dehydroceramide desaturase, DELTA4 desaturase, DELTA4DES, DES-1, DES1, DHCD, dihydroceramide DELTA4-(E)-desaturase, dihydroceramide DELTA4-desaturase, dihydroceramide DELTA4-desaturase 1, dihydroceramide desaturase, LCB DELTA4 desaturase, MDES, membrane lipid desaturase, MLD, SPBC3B8.07c, sphingolipid DELTA4-desaturase
BRENDA pathways: ceramide biosynthesis
KEGG pathways: Sphingolipid metabolism
MetaCyc pathways: ceramide de novo biosynthesis; sphingolipid biosynthesis (plants)

Protein in Homo sapiens: DEGS1 (O15121) [Ternes 2002, Rodriguez-Cuenca 2015, Casasampere 2016, Jang 2017, Poliakov 2017]; studied in [Zhu 2016, Casasampere 2017, Pou 2017, Cingolani 2014, Aurelio 2016, McNaughton 2016]
Reaction and mechanism in Homo sapiens: a dihydroceramide + 2 ferrocytochrome b5 + O2 + 2 H+ = a (4E)-sphing-4-enine ceramide + 2 ferricytochrome b5 + 2 H2O (the desaturation reaction catalyzed by Des1 is presumably initiated by an enzyme-bound iron-oxo species that abstracts specifically the C-4 pro (R)-hydrogen atom from the substrate. FAD takes electrons from NADH and delivers them to ferrocytochrome b5 with bound Fe3+, which is converted to ferricytochrome b5 with Fe2+. Cytochrome b5-Fe2+ passes the electrons to another enzyme-bound Fe3+ to reduce O2 and form ceramide from dihydroceramide) [Casasampere 2016]
Natural substrates and products in Homo sapiens: dihydroceramide + ferrocytochrome b5 + O2 + H+ -> (4E)-sphing-4-enine ceramide + ferricytochrome b5 + H2O [Ternes 2002]; a dihydroceramide + 2 ferrocytochrome b5 + O2 + 2 H+ -> a (4E)-sphing-4-enine ceramide + 2 ferricytochrome b5 + 2 H2O [Rodriguez-Cuenca 2015, Pou 2017, Casasampere 2016, Aurelio 2016]; tetracosanoyl-dihydroceramide + reduced acceptor + O2 + 2 H+ -> ? [Casasampere 2017]
Substrates and products in Homo sapiens: N-[6-[(7-nitro-2-1,3-benzoxadiazol-4-yl)amino]hexanoyl]-D-erythro-sphinganine + reduced acceptor + O2 + 2 H+ -> ? [Casasampere 2017]; configurational preference of dihydroceramide desaturase-1 towards DELTA6-unsaturated substrates. Establishment of an assay for Des1 activity based on the use of an immobilized DELTA6-monoene as a substrate for further click reaction of the resulting diene with a labelable dienophile, chemical synthesis of DELTA6 and DELTA4,6 sphingoid bases, substrate specificity, overview [Pou 2017]; N-((2S,3R,6E)-1,3-dihydroxyoctadec-6-en-2-yl)-6-((7-nitrobenzo[c][1,2,5]oxadiazol-4-yl)amino)hexanamide + 2 ferrocytochrome b5 + O2 + 2 H+ -> N-((2S,3R,4E,6E)-1,3-dihydroxyoctadeca-4,6-dien-2-yl)-6-((7-nitrobenzo[c][1,2,5]oxadiazol-4-yl)amino)hexanamide + 2 ferricytochrome b5 + 2 H2O [Pou 2017]; N-((2S,3R,6E)-1,3-dihydroxyoctadec-6-en-2-yl)octanamide + 2 ferrocytochrome b5 + O2 + 2 H+ -> N-((2S,3R,4E,6E)-1,3-dihydroxyoctadeca-4,6-dien-2-yl)octanamide + 2 ferricytochrome b5 + 2 H2O [Pou 2017]; N-((2S,3R,6Z)-1,3-dihydroxyoctadec-6-en-2-yl)-6-((7-nitrobenzo[c][1,2,5]oxadiazol-4-yl)amino)hexanamide + 2 ferrocytochrome b5 + O2 + 2 H+ -> N-((2S,3R,4E,6Z)-1,3-dihydroxyoctadeca-4,6-dien-2-yl)-6-((7-nitrobenzo[c][1,2,5]oxadiazol-4-yl)amino)hexanamide + 2 ferricytochrome b5 + 2 H2O [Pou 2017]; N-((2S,3R,6Z)-1,3-dihydroxyoctadec-6-en-2-yl)octanamide + 2 ferrocytochrome b5 + O2 + 2 H+ -> N-((2S,3R,4E,6Z)-1,3-dihydroxyoctadeca-4,6-dien-2-yl)octanamide + 2 ferricytochrome b5 + 2 H2O [Pou 2017]; N-octanoylsphinganine + ferrocytochrome b5 + O2 + 2 H+ -> N-octanoylsphingosine + ferricytochrome b5 + 2 H2O [Pou 2017]; N-[6-[(7-nitro-2-1,3-benzoxadiazol-4-yl)amino]hexanoyl]-D-erythro-sphinganine + 2 ferrocytochrome b5 + O2 + 2 H+ -> ? [Pou 2017, Cingolani 2014]; the electron provided by NAD(P)H is sequentially transported from the cofactor to NADH-cytochrome b5 reductase, cytochrome b5, and the terminal desaturase, which reduces oxygen to water and oxidizes dihydroceramide to ceramide. Desaturation of the D-erythro-isomer by Des1 is much faster than that of the L or D-threo-isomers [Casasampere 2016]; N-[6-[(7-nitro-2-1,3-benzoxadiazol-4-yl)amino]hexanoyl]-D-erythro-sphinganine + 2 ferrocytochrome b5 + O2 + 2 H+ -> ? (fluorescence-lebeld substrate) [Aurelio 2016]
Cofactors in Homo sapiens: cytochrome b5 [Ternes 2002, Rodriguez-Cuenca 2015, Casasampere 2017, Pou 2017, Casasampere 2016, Cingolani 2014, Aurelio 2016]; NAD(P)H (Des1 requires NADPH or NADH as electron donor and oxygen as electron acceptor) [Rodriguez-Cuenca 2015, Casasampere 2016]; FAD [Casasampere 2016, Cingolani 2014]; NADH [Cingolani 2014, Aurelio 2016]
Metals and ions in Homo sapiens: Fe2+ (required for the catalytic reaction, oscillates from Fe2+ to Fe3+, bound to the enzyme and to cofactor cytochrome b5) [Casasampere 2016]
Inhibitors (-) in Homo sapiens: celecoxib [Rodriguez-Cuenca 2015]; curcumin [Rodriguez-Cuenca 2015]; DELTA9-tetrahydrocannabinol [Rodriguez-Cuenca 2015]; fenretinide (i.e. N-(4-hydroxyphenyl) retinamide, fenretinide directly targets and irreversibly inhibits DEGS1 in a time-dependent manner, by disrupting the electron transport necessary for desaturation) [Rodriguez-Cuenca 2015]; GT11 (a cyclopropenylceramide (C8CCP) that acts in primary neuronal cultures as a potent specific and competitive inhibitor of DESG1 at concentrations up to 0.001 mM) [Rodriguez-Cuenca 2015]; resveratrol [Rodriguez-Cuenca 2015, Casasampere 2017]; XM462 [Rodriguez-Cuenca 2015, Pou 2017, Cingolani 2014]; celecoxib (CCX) [Casasampere 2017]; fenretinide [Casasampere 2017]; in T98G and U87MG glioblastoma cell lines different Des1 inhibitory pro-autophagic compounds (DIPACS) exhibiting different cytotoxicities (CCX, PXD, resveratrol, gamma-tocotrienol and XM462), trigger autophagy via different pathways, both dihydroceramide-dependent and independent pathways [Casasampere 2017]; phenoxodiol (PXD) [Casasampere 2017]; tetrahydrocannabinol [Casasampere 2017]; XM462 (an active-site directed Des1 inhibitor) [Casasampere 2017]; GT11 [Pou 2017]; DELTA6-monoenoic ceramide inhibit Des1 [Pou 2017]; N-((2S,3R,6E)-1,3-dihydroxyoctadec-6-en-2-yl)octanamide (substrate inhibition, non-competitive type of inhibition) [Pou 2017]; N-((2S,3R,6Z)-1,3-dihydroxyoctadec-6-en-2-yl)octanamide (substrate inhibition) [Pou 2017]; 4-[[4-(4-chlorophenyl)-2-thiazolyl]amino]phenol (i.e. dual sphingosine kinase 1-2 inhibitor SKI II, a noncompetitive inhibitor of Des1 activity, molecular modeling studies) [Casasampere 2016]; celecoxib (i.e. 4-[5-(4-methylphenyl)-3-(trifluoromethyl)pyrazol-1-yl]benzenesulfonamide. Celecoxib induces apoptosis and autophagy in gastric cancer cells through the phosphatidylinositol 3-kinase B signaling pathway) [Casasampere 2016]; curcumin (i.e. (1E,6E)-1,7-bis(4-hydroxy-3-methoxyphenyl)-1,6-heptadiene-3,5-dione. Curcumin caused a 28% inhibition of Des 1 activity in human gastric adenocarcinoma HGC27 cell lysates at 0.01 mM. Physiological effects, detailed overview) [Casasampere 2016]; DELTA9-tetrahydrocannabinol (i.e. (6aR,10aR)-6,6,9-trimethyl-3-pentyl-6a,7,8,10a-tetrahydro-6 H-benzo[c]chromen-1-ol or THC, physiological effects, detailed overview) [Casasampere 2016]; fenretinide (i.e. N-(4-hydroxyphenyl) retinamide or 4-HPR, a synthetic derivate of all-trans-retinoic acid, 4-HPR inhibition of Des1 might occur indirectly through increased oxidative species in vivo, but Des1 is a direct in vitro target for 4-HPR, which provokes an irreversible inhibition upon long incubation times. Inhibition mechanism, overview) [Casasampere 2016]
Inhibitors (-) in Homo sapiens: gamma-tocopherol (i.e. (2 R)-2,7,8-trimethyl-2-[(4 R,8 R)-4,8,12-trimethyltridecyl]-6-chromanol, a natural component of vitamin E) [Casasampere 2016]; gamma-tocotrienol (i.e. (R)-gamma-tocotrienol or [R-(E,E)]-3,4-dihydro-2,7,8-trimethyl-2-(4,8,12-trimethyl-3,7,11-tridecatrienyl)-2 H-1-benzopyran-6-ol, a natural component of vitamin E) [Casasampere 2016]; GT11 (i.e. C8-cyclopropenylceramide, competitive inhibition, is active both in vitro and in intact cells) [Casasampere 2016]; resveratrol (3,5,4'-trihydroxy-trans-stilbene) [Casasampere 2016]; XM462 (a 5-thiadihydroceramide, enzyme mechanism-based inhibitor. XM462 has been used as a pharmacological tool to show the role of dhCer as inducer of autophagy in human gastric cancer cell line HGC27) [Casasampere 2016]; SKI II (noncompetitive inhibition of dihydroceramide desaturase activity by the sphingosine kinase inhibitor SKI II, a dual inhibitor of sphingosine kinases (SKs) 1 and 2, overview. Use of SKI II in the context of cancer therapy) [Cingolani 2014]; (Z)-4-((5-(4-chlorophenyl)-1,3,4-oxadiazol-2-yl)amino)-N-hydroxybenzimidamide (completely inhibits Des1 activity at 0.01 mM but shows little activity at 0.001 mM) [Aurelio 2016]; 4-((4-(4-chlorophenyl)thiazol-2-yl)amino)phenol (i.e. SKI-II, noncompetitive inhibitor of enzyme Des1, structure-activity relationship analysis, inhibition mechanism, overview) [Aurelio 2016]; 4-((5-(4-iodophenyl)-1,3,4-oxadiazol-2-yl)amino)phenol [Aurelio 2016]; 5-(4-chlorophenyl)-N-(4-hydroxyphenyl)-1,3,4-oxadiazol-2-amine [Aurelio 2016]; fenretinide (a direct inhibitor of Des1 that initially shows competitive inhibition but becomes an irreversible inhibitor over longer incubation times. The 4-aminophenol may play an important role in mediating its irreversible inhibition of Des1, where Des1 oxidation of this group generates a reactive iminoquinone intermediate that reacts with nucleophilic sites on the protein, leading to time-dependent irreversible inhibition of Des1, inhibition mechanism, overview) [Aurelio 2016]; no inhibition by (2S,3S)-2-((4-(3-(4-chlorophenyl)-1,2,4-oxadiazol-5-yl)benzyl)-carbamoyl)-3-hydroxypyrrolidin-1-ium, 4-(5-(4-chlorophenyl)-1,3,4-oxadiazol-2-yl)phenol, (Z)-4-(5-(4-chlorophenyl)-1,3,4-oxadiazol-2-yl)-N?-hydroxybenzimidamide, amino(4-((5-(4-chlorophenyl)-1,3,4-oxadiazol-2-yl)amino)-phenyl)methaniminium, (E)-4-((5-(4-chlorophenyl)-1,3,4-oxadiazol-2-yl)amino)-benzaldehyde oxime, and 5-(4-chlorophenyl)-N-(pyridin-4-ylmethyl)-1,3,4-oxadiazol-2-amine [Aurelio 2016]
Inhibitors (-) in Homo sapiens: gamma-tocotrienol (a component of vitamin E, gammaTE, inhibits DEGS and decreases de novo ceramide synthesis, elevation of ceramides during prolonged gammaTE treatment is likely caused by sphingomeylinase-mediated hydrolysis of sphingomyelin) [Jang 2017]; 2-(p-hydroxyanilino)-4-(p-chlorophenyl)thiazole (SKi, a SK1/SK2 inhibitor) [McNaughton 2016]; 3-(4-chlorophenyl)-adamantane-1-carboxylic acid (pyridin-4-ylmethyl)amide (i.e. ABC294640) [McNaughton 2016]; fenretinide (the Des1 inhibitor induces a reduction in SK1a expression and an increase in p53 and p21 expression) [McNaughton 2016]; 4-oxo-N-(4-hydroxyphenyl)retinamide [Poliakov 2017]; fenretinide (i.e. N-(4-hydroxyphenyl)retinamide, a synthetic retinoid, leads to an increase in C16 and C18 dihydroceramide substrate accumulation) [Poliakov 2017]; no inhibition of the enzyme by N-[4-methoxyphenyl]retinamide and by non-retinoid RBP4 ligand A1120, RBP4 is a serum retinol-binding protein. The presence of fenretinide or 4-oxo-N-(4-hydroxyphenyl)retinamide leads to 2.7 and 3fold increases in ratio for C16 and C18 ceramides ratio respectively [Poliakov 2017]
Ki in Homo sapiens: 0.000022 mM for N-((2S,3R,6Z)-1,3-dihydroxyoctadec-6-en-2-yl)octanamide (pH 7.4, 37°C) [Pou 2017]; 0.0001114 mM for N-((2S,3R,6E)-1,3-dihydroxyoctadec-6-en-2-yl)octanamide (pH 7.4, 37°C) [Pou 2017]; 0.002 mM for XM462 (pH 7.4, 37°C) [Pou 2017]; 0.0003 mM for 4-[[4-(4-chlorophenyl)-2-thiazolyl]amino]phenol (pH and temperature not specified in the publication) [Casasampere 2016]; 0.006 mM for GT11 (pH and temperature not specified in the publication) [Casasampere 2016]; 0.0003 mM for SKI II (pH 7.4, 37°C) [Cingolani 2014]
IC50 in Homo sapiens: 0.000052 mM for N-((2S,3R,6Z)-1,3-dihydroxyoctadec-6-en-2-yl)octanamide (pH 7.4, 37°C) [Pou 2017]; 0.000023 mM for GT11 (pH and temperature not specified in the publication) [Casasampere 2016]; 0.00043 mM for XM462 (pH and temperature not specified in the publication, Jurkat A3 cells) [Casasampere 2016]; 0.08 mM for celecoxib (pH and temperature not specified in the publication) [Casasampere 2016]
Function in Homo sapiens: physiological function (DELTA4-desaturated sphingolipids provide an early signal necessary to trigger the entry into both meiotic and spermatid differentiation pathways during spermatogenesis) [Ternes 2002]; malfunction (DES1 inhibition by specific siRNA causing DES1 activity decrease can ameliorate the increase in ceramide, enhance dihydroceramide elevation, and inhibit the palmitic acid-induced increases in caspase 9 activity and caspase 3 activity, palmitic acid-mediated apoptosis and cell growth inhibition are also attenuated by DES1 downregulation) [Zhu 2016]; physiological function (dihydroceramide-desaturase-1-mediated caspase 9 activation through ceramide plays a pivotal role in palmitic acid-induced HepG2 cell apoptosis. Enzyme dihydroceramide desaturase 1 (DES1) plays a key role in palmitic acid-mediated caspase 9 and caspase 3 activation. Palmitoleic acid, an omega-7 monounsaturated fatty acid, reverses palmitic acid-induced apoptosis through DES1 - ceramide - caspase 9 - caspase 3 signaling) [Zhu 2016]; malfunction (DESG1 inhibition block the cell growth, cell migration, cytoskeleton modification, response to insulin, impair of endomembrane trafficking. Fenretinide can exert part of its insulin sensitising effects in liver and muscle by inhibiting DEGS1 and hence decreasing the synthesis of ceramides with the concomitant increase in diydroceramide levels) [Rodriguez-Cuenca 2015]; metabolism (the enzyme catalyses the final step in the de novo biosynthesis of ceramides controlling the step from dihydroceramides to ceramides) [Rodriguez-Cuenca 2015]; physiological function (enzyme dihydroceramide desaturase 1 is the gatekeeper of ceramide induced lipotoxicity. The enzyme is dysregulated by factors such as oxidative stress, hypoxia and inflammation. Dihydroceramides constitute a biologically active molecule from the sphingolipid family with certain differential characteristics with respect to its delta-4 unsaturated counterparts, the ceramides. DESG1 acts as a vitamin A isomerase in Muller glial cells of the retina. DEGS1 acts as oxygen biosensor. It is involved in the inflammation signalling initiated by interferon gamma and in the inflammation signalling mediated by interleukin-2, IL-2. DEGS1 may play a role in controlling and participating in the levels of ceramides normally associated to inflammation processes. Biological role of dihydroceramides, e.g. in apoptosis and autophagy, in the cell cycle, or as regulators of lipid homeostasis, detailed overview. Dihydroceramides correlate better than ceramides with body mass index (BMI) and waist circumference in cohorts of overweight-obese subjects) [Rodriguez-Cuenca 2015]
Function in Homo sapiens: malfunction (dihydroceramide desaturase 1 inhibitors activate autophagy via both dihydroceramide-dependent and independent pathways and the balance between the two pathways influences the final cell fate. Enzyme inhibitors celecoxib, resveratrol, phenoxodiol, and gamma-tocotrienol, but not gamma-tocopherol at 0.05 mM, promote an increase in dihydroceramide, dihydrosphingomyelins, and lactosyldihydroceramides in U-87MG and T-98G cell lines. Similar results are found with the active site-directed Des1 inhibitor XM462) [Casasampere 2017]; metabolism (in the de novo synthesis, ceramide synthases catalyze the N-acylation of sphinganine to dihydroceramide, which is finally converted to ceramide by introduction of an (E)-4 double bond. The last step is catalyzed by dihydroceramide desaturase 1 (Des1), the enzyme that regulates the balance between dihydroceramide and ceramide) [Pou 2017]; physiological function (dihydroceramide desaturase 1 (Des1) catalyzes the last step of ceramide synthesis de novo, thus regulating the physiologically relevant balance between dihydrosphingolipids and sphingolipids) [Pou 2017]; metabolism (the enzyme catalyzes the oxidation of dhCer to ceramide (Cer) by dihydroceramide desaturase 1 (Des1), the last step of the de novo sphingolipids biosynthetic pathway. Ceramides, and, to a lesser extent, dihydroceramides are further metabolized to complex sphingolipids, such as (dihydro) sphingomyelins and (dihydro) glycosphingolipids by other enzymes) [Casasampere 2016]; physiological function (dihydroceramide desaturase (Des1) is the last enzyme in the de novo synthesis of ceramides (Cer). It catalyzes the insertion of a double bond into dihydroceramides (dhCer) to convert them to Cer, both of which are further metabolized to more complex (dihydro) sphingolipids. Dihydroceramides are implicated in a wide spectrum of biological processes. Des1 is regulated by fatty acids, myristoylation of Des1 increases the enzyme activity and alters its subcellular localization, targeting the enzyme from the endoplasmic reticulum to the mitochondrial outer membrane, where it causes an increase in ceramide levels that in turn leads to apoptosis. Des1 is upregulated under hypoxia to cope with the decreased enzyme activity and the consequent raise in dhCer production. Des1 is also expressed in the retinal pigment epithelium, where it may augment synthesis of cis-11-retinol. By producing (cis)-9-retinol, which can be readily converted to (cis)-9-retinoic acid, Des1 is the only known source of 9-cis-retinoids in vertebrates. Des1, by means of its isomerase-2 activity, may play a role in nonvisual processes such as cell growth, differentiation, apoptosis and malignant transformation by contributing to the synthesis of (cis)-9-retinoic acid. Addition of all-trans-retinol to Des 1-expressing 293T cell homogenates or to purified Des1 expressed in Escherichia coli results in the formation of (cis)-11-retinol, (cis,cis)-9,13-retinol, (cis)-9-retinol and (cis)-13-retinol at ratios similar to those seen after iodine-catalyzed retinoid equilibration. The rate of Des1-catalyzed retinol equilibration is very high) [Casasampere 2016]
Function in Homo sapiens: computational ligand docking study and simulations using enzyme structures PDB IDs BC5R and 1IB0, overview [Cingolani 2014]; physiological function (dihydroceramide desaturase (Des1), the last enzyme in the de novo synthesis of ceramide (Cer), regulates the balance between dihydroceramides (dhCers) and ceramides) [Cingolani 2014]; malfunction (Des1 inhibition is primarily responsible for the antiproliferative effects of SKI-II and its analogues. The structure-activity relationship of Des1 inhibition correlates to that required for inhibition of PC-3 cell growth, indicating that Des1 inhibition is a key driver of the anticancer effects of SKI-II and it analogues, which is also supported by lipidomic studies in PC-3 cells) [Aurelio 2016]; physiological function (the de novo synthesis of sphingolipids commences with palmitoyl CoA, which is converted into the central lipid ceramide (Cer) in four steps, the last step being the introduction of the double bond at C4 by dihydroceramide desaturase-1 (Des1)) [Aurelio 2016]; malfunction (gamma-tocotrienol inhibits cellular dihydroceramide desaturase (DEGS) activity without affecting its protein expression or de novo synthesis of sphingolipids. Unlike the effect on dihydroceramides, gamma-tocotrienol decreases ceramides (Cers) after 8-h treatment but increases C18:0-Cer and C16:0-Cer after 16 and 24 h, respectively. The increase of ceramides coincides with gamma-tocotrienol-induced apoptosis and autophagy. Since gamma-tocotrienol inhibits DEGS and decreases de novo ceramide synthesis, elevation of ceramides during prolonged gamma-tocotrienol treatment is likely caused by sphingomeylinase-mediated hydrolysis of sphingomyelin. gamma-Tocotrienol treatment led to a time- and dose-dependent decrease in viability of colon, pancreatic and breast cancer cells, overview) [Jang 2017]; malfunction (inhibitors SKi or ABC294640 reduce Des1 activity in Jurkat cells and ABC294640 induces the proteasomal degradation of Des1 in LNCaP-AI prostate cancer cells. Inhibitors SKi, ABC294640, or fenretinide increase the expression of the senescence markers, p53 and p21 in LNCaP-AI prostate cancer cells. The siRNA knockdown of SK1 or SK2 fails to increase p53 and p21 expression, but the former reduces DNA synthesis in LNCaP-AI prostate cancer cells. N-acetylcysteine (reactive oxygen species scavenger) blocks the SK inhibitor-induced increase in p21 and p53 expression but has no effect on the proteasomal degradation of SK1a. In addition, siRNA knockdown of Des1 increases p53 expression while a combination of Des1/SK1 siRNA increases the expression of p21. Modulation of both de novo and sphingolipid rheostat pathways in order to induce growth arrest can be achived by targeting androgen-independent prostate cancer cells with compounds that affect the enzymes Des1 and SK1. N-acetyl cysteine has no effect on the ABC294640-induced proteasomal degradation of Des1, suggesting that the oxidative stress response is down stream of Des1) [McNaughton 2016]
Function in Homo sapiens: metabolism (enzymes Des1 and SK1 participate in regulating LNCaP-AI prostate cancer cell growth and this involves p53/p21-dependent and -independent pathways) [McNaughton 2016]; lipid and ceramide content analysis in untreated and inhibitor-treated ARPE-19 cells, overview [Poliakov 2017]
Expression in Homo sapiens: down-regulated (natural forms of vitamin E can induce dihydroceramide levels by repressing DEGS1 activity. Adiponectin represses the expression of degs1 in MCF-7 cells) [Rodriguez-Cuenca 2015]; up-regulated (interferon gamma upregulates expression levels of DEGS1 in the human mononuclear cell line THP-1, similarly, interleukin 2 increases expression levels of DEGS1 in human natural killer cells. all trans-Retinoic acid increases the enzyme expression) [Rodriguez-Cuenca 2015]; down-regulated (gamma-tocotrienol causes downregulation of Des1 expression but is not inhibitory for the enzyme activity) [Casasampere 2017]; up-regulated (Des1 is upregulated under hypoxia. Upregulation of Des1 occurs by saturated fatty acids and anoxia) [Casasampere 2016]
Localisation in Homo sapiens: membrane [Ternes 2002]; endoplasmic reticulum [Rodriguez-Cuenca 2015]; endoplasmic reticulum membrane (myristoylation of Des1 increases the enzyme activity and alters its subcellular localization, targeting the enzyme from the endoplasmic reticulum to the mitochondrial outer membrane) [Casasampere 2016]; mitochondrial outer membrane (myristoylation of Des1 increases the enzyme activity and alters its subcellular localization, targeting the enzyme from the endoplasmic reticulum to the mitochondrial outer membrane) [Casasampere 2016]
Source tissue in Homo sapiens: spermatocyte [Ternes 2002]; Hep-G2 cell [Zhu 2016]; adipose tissue [Rodriguez-Cuenca 2015]; breast cancer cell [Rodriguez-Cuenca 2015, Casasampere 2016]; liver [Rodriguez-Cuenca 2015]; MCF-7 cell [Rodriguez-Cuenca 2015, Casasampere 2016, Jang 2017]; Mueller glial cell [Rodriguez-Cuenca 2015]; muscle [Rodriguez-Cuenca 2015]; neuronal cell (primary) [Rodriguez-Cuenca 2015]; retina [Rodriguez-Cuenca 2015]; glioblastoma cell [Casasampere 2017]; T-98G cell [Casasampere 2017, Pou 2017]; U-87DND cell [Casasampere 2017]; U-87MG cell [Casasampere 2017, Pou 2017]; HGC-27 cell [Pou 2017, Casasampere 2016, Cingolani 2014]; A3 cell [Casasampere 2016]; gastric cancer cell [Casasampere 2016, Cingolani 2014]; glioma cell [Casasampere 2016]; MDA-MB-231 cell [Casasampere 2016]; Des1 is expressed in multiple tissues [Casasampere 2016]; Mueller cell [Casasampere 2016]; retina (within the neural retina, Des1 is expressed in Müller cells, the site of the proposed alternative visual cycle. Des1 is also expressed in the retinal pigment epithelium, where it may augment synthesis of cis-11-retinol) [Casasampere 2016]; U-373MG cell [Casasampere 2016]; U87-MG cell [Casasampere 2016]; JURKAT cell [Aurelio 2016, McNaughton 2016]; PC-3 cell [Aurelio 2016]; HCT-116 cell [Jang 2017]; PANC-1 cell [Jang 2017]; LNCaP-AI cell [McNaughton 2016]; prostate cancer cell [McNaughton 2016]; ARPE-19 cell [Poliakov 2017]
Post-translational modification in Homo sapiens: lipoprotein (myristoylation of Des1 increases the enzyme activity and alters its subcellular localization, targeting the enzyme from the endoplasmic reticulum to the mitochondrial outer membrane, where it causes an increase in ceramide levels that in turn leads to apoptosis) [Casasampere 2016]
Variants in Homo sapiens: DES1 downregulation by specific siRNA [Zhu 2016]; L175Q (naturally occuring mutation, the mutation is is associated with increased levels of dihydroceramides, decreased levels of cholesterol esters and decreased waist to hip ratio) [Rodriguez-Cuenca 2015]
Subunits in Homo sapiens: x * 38000, SDS-PAGE [McNaughton 2016]
pH optimum in Homo sapiens: 7.4 (assay at) [Pou 2017, Cingolani 2014, Aurelio 2016, Jang 2017]; 8.5 [Casasampere 2016]
pH range in Homo sapiens: 6.5-9 (activity range) [Casasampere 2016]
Temperature optimum in Homo sapiens: 37 °C (in vivo assay at) [Casasampere 2017]; 37 °C (assay at) [Pou 2017, Cingolani 2014, Aurelio 2016, Jang 2017]
Cloning in Homo sapiens: expressed in Saccharomyces cerevisiae strain sur2DELTA [Ternes 2002]; gene degs-1, recombinant expression in Escherichia coli and in 293-T cells [Casasampere 2016]
Application in Homo sapiens: pharmacology (the cells capacity to biosynthesize dihydroceramides must be taken into account in proautophagic Des1 inhibitors-including therapies) [Casasampere 2017]; drug development (Des1 is a potential therapeutic target for combating HIV-1 infection) [Casasampere 2016]; drug development (enzyme DES1 inhibition is used in treatment of cancer, it is a target for fenretinide and fenretinide metabolites) [Poliakov 2017]
Names used in Homo sapiens: DES1 [Ternes 2002, Zhu 2016, Rodriguez-Cuenca 2015, Pou 2017, Casasampere 2016, McNaughton 2016, Poliakov 2017]; dihydroceramide desaturase [Ternes 2002, Rodriguez-Cuenca 2015, Casasampere 2017, Cingolani 2014, Aurelio 2016, Jang 2017, McNaughton 2016]; membrane lipid desaturase [Ternes 2002]; MLD [Ternes 2002]; sphingolipid DELTA4-desaturase [Ternes 2002]; dihydroceramide desaturase 1 [Zhu 2016, Casasampere 2016]; dihydroceramide-desaturase-1 [Zhu 2016]; Degs1 [Rodriguez-Cuenca 2015, Casasampere 2016, Poliakov 2017]; dihydroceramide desaturase-1 [Pou 2017]; dihydroceramide C4-desaturase [Casasampere 2016]; drosophila degenerative spermatocyte 1 [Casasampere 2016]; DegS [Jang 2017]; dihydroceramide DELTA4-desaturase 1 [Poliakov 2017]

Protein in Rattus norvegicus: Degs1 (Q5XIF5) [Beauchamp 2007, Casasampere 2016]; Degs2 (Q564G3) [Beauchamp 2009, Michel 1997, Causeret 2000, Ezanno 2012]
Reaction and mechanism in Rattus norvegicus: a dihydroceramide + 2 ferrocytochrome b5 + O2 + 2 H+ = a (4E)-sphing-4-enine ceramide + 2 ferricytochrome b5 + 2 H2O (the desaturation reaction catalyzed by Des1 is presumably initiated by an enzyme-bound iron-oxo species that abstracts specifically the C-4 pro (R)-hydrogen atom from the substrate. FAD takes electrons from NADH and delivers them to ferrocytochrome b5 with bound Fe3+, which is converted to ferricytochrome b5 with Fe2+. Cytochrome b5-Fe2+ passes the electrons to another enzyme-bound Fe3+ to reduce O2 and form ceramide from dihydroceramide) [Casasampere 2016]
Natural substrates and products in Rattus norvegicus: dihydroceramide + ferrocytochrome b5 + O2 + H+ -> (4E)-sphing-4-enine ceramide + ferricytochrome b5 + H2O [Beauchamp 2007, Beauchamp 2009, Causeret 2000]; a dihydroceramide + 2 ferrocytochrome b5 + O2 + 2 H+ -> a (4E)-sphing-4-enine ceramide + 2 ferricytochrome b5 + 2 H2O [Casasampere 2016]
Substrates and products in Rattus norvegicus: dihydrosphingomyelin + NADH + O2 + H+ -> ? (20% activity compared to N-octanoyl-D-erythro-C18-sphinganine) [Michel 1997]; no activity detected with dihydroglucosylceramide [Michel 1997]; N-octanoyl-D-erythro-C18-sphinganine + NADH + O2 + H+ -> N-octanoyl-D-erythro-C18-sphingosine + NAD+ + H2O [Michel 1997]; N-octanoyl-D-erythro-C18-sphinganine + NADPH + O2 + H+ -> N-octanoyl-D-erythro-C18-sphingosine + NADP+ + H2O [Michel 1997]; N-hexanoyl-[4,5-3H]sphinganine + NADPH + O2 + H+ -> ? [Causeret 2000]; N-octanoyldihydroceramide + NAD(P)H + O2 + H+ -> ? [Ezanno 2012]; the electron provided by NAD(P)H is sequentially transported from the cofactor to NADH-cytochrome b5 reductase, cytochrome b5, and the terminal desaturase, which reduces oxygen to water and oxidizes dihydroceramide to ceramide. Desaturation of the D-erythro-isomer by Des1 is much faster than that of the L or D-threo-isomers [Casasampere 2016]
Cofactors in Rattus norvegicus: cytochrome b5 [Beauchamp 2007, Beauchamp 2009, Michel 1997, Causeret 2000, Casasampere 2016]; NADH (dependent on, higher activity with NADPH compared to NADH) [Causeret 2000]; NADPH (dependent on, higher activity with NADPH compared to NADH) [Causeret 2000]; NADH [Ezanno 2012]; NADPH [Ezanno 2012]; FAD [Casasampere 2016]; NAD(P)H (Des1 requires NADPH or NADH as electron donor and oxygen as electron acceptor) [Casasampere 2016]
Metals and ions in Rattus norvegicus: not affected by Ca2+, Mg2+, Mn2+, Fe2+, K+, and Na+ [Michel 1997]; Fe2+ (required for the catalytic reaction, oscillates from Fe2+ to Fe3+, bound to the enzyme and to cofactor cytochrome b5) [Casasampere 2016]
Activators (+) in Rattus norvegicus: myristic acid (the activity of wild-type isoform DES1 is linearly increased in the presence of increased concentrations of myristic acid. The dihydroceramide DELTA4-desaturase activity of the myristoylable enzyme is reproducibly and significantly higher than the unmyristoylated enzyme) [Beauchamp 2007]; myristic acid [Beauchamp 2009]; albumin [Causeret 2000]; myristic acid (myristic acid significantly increases DES1 activity in the mitochondria of cultured rat hepatocytes) [Ezanno 2012]
Inhibitors (-) in Rattus norvegicus: ascorbic acid (inhibitory at high concentrations) [Michel 1997]; Cu2+ (25% inhibition at 1 mM) [Michel 1997]; cyanide [Michel 1997]; dithiothreitol (81% inhibition at 1 mM) [Michel 1997]; not inhibited by EDTA and Na2SO4 [Michel 1997]; N-acetylcysteine [Michel 1997]; alpha-cyclodextrin (18% residual activity at a substrate/cyclodextrin molar ratio of 0.5) [Causeret 2000]; beta-cyclodextrin (20% residual activity at a substrate/cyclodextrin molar ratio of 0.5) [Causeret 2000]; Brij-35 (13% residual activity at 0.1 mM) [Causeret 2000]; CHAPS (3.0% residual activity at 6.5 mM) [Causeret 2000]; decylmaltoside (27% residual activity at 1.6 mM) [Causeret 2000]; lauryl-N,N-dimethylamine (28% residual activity at 2.1 mM) [Causeret 2000]; N-dodecylsarcosine (complete inhibition at 14.6 mM) [Causeret 2000]; N-octyl-N,N-dimethyl-3-ammonio-1-propane sulfonate (18% residual activity at 330 mM) [Causeret 2000]; octylglucoside (8.5% residual activity at 25 mM) [Causeret 2000]; SDS (0.3% residual activity at 0.24% (w/v)) [Causeret 2000]; sucrose monolaurate (27% residual activity at 0.2 mM) [Causeret 2000]; Thesit (23% residual activity at 0.1 mM) [Causeret 2000]; Triton X-100 (13% residual activity at 0.25 mM) [Causeret 2000]; alpha-linolenic acid [Ezanno 2012]; linoleic acid [Ezanno 2012]; palmitic acid [Ezanno 2012]; celecoxib (i.e. 4-[5-(4-methylphenyl)-3-(trifluoromethyl)pyrazol-1-yl]benzenesulfonamide) [Casasampere 2016]; DELTA9-tetrahydrocannabinol (i.e. (6aR,10aR)-6,6,9-trimethyl-3-pentyl-6a,7,8,10a-tetrahydro-6 H-benzo[c]chromen-1-ol or THC) [Casasampere 2016]; fenretinide (i.e. N-(4-hydroxyphenyl) retinamide or 4-HPR, a synthetic derivate of all-trans-retinoic acid, 4-HPR inhibition of Des1 might occur indirectly through increased oxidative species in vivo, but Des1 is a direct in vitro target for 4-HPR, which provokes an irreversible inhibition upon long incubation times. Inhibition mechanism, overview) [Casasampere 2016]; GT11 [Casasampere 2016]; N-((2S,3S)-3-fluoro-1-hydroxydodecan-2-yl)acetamide [Casasampere 2016]; N-((2S,3S)-3-fluoro-1-hydroxydodecan-2-yl)hexanamide [Casasampere 2016]; N-[(2S,3R)-4-(2-hexylcyclopropyl)-1,3-dihydroxybutan-2-yl]dodecanamide [Casasampere 2016]; resveratrol (3,5,4'-trihydroxy-trans-stilbene) [Casasampere 2016]; XM462 (a 5-thiadihydroceramide, enzyme mechanism-based inhibitor) [Casasampere 2016]
IC50 in Rattus norvegicus: 0.031 mM for Cu2+ (at pH 7.4 and 37°C) [Michel 1997]; 0.1 mM for cyanide (at pH 7.4 and 37°C) [Michel 1997]; 0.0082 mM for XM462 (pH and temperature not specified in the publication, rat liver microsomes) [Casasampere 2016]; 0.023 mM for DELTA9-tetrahydrocannabinol (pH and temperature not specified in the publication) [Casasampere 2016]

References:
[Beauchamp 2007] Beauchamp, E.; Goenaga, D.; Le Bloch, J.; Catheline, D.; Legrand, P.; Rioux, V. Myristic acid increases the activity of dihydroceramide DELTA4-desaturase 1 through its N-terminal myristoylation (2007), Biochimie, 89, 1553-1561.
[Beauchamp 2009] Beauchamp, E.; Tekpli, X.; Marteil, G.; Lagadic-Gossmann, D.; Legrand, P.; Rioux, V. N-myristoylation targets dihydroceramide DELTA4-desaturase 1 to mitochondria: Partial involvement in the apoptotic effect of myristic acid (2009), Biochimie, 91, 1411-1419.
[Michel 1997] Michel, C.; Van Echten-Deckert, G.; Rother, J.; Sandhoff, K.; Wang, E.; Merrill Jr., A. Characterization of ceramide synthesis. A dihydroceramide desaturase introduces the 4,5-trans-double bond of sphingosine at the level of dihydroceramide (1997), J. Biol. Chem., 272, 22432-22437.
[Ternes 2002] Ternes, P.; Franke, S.; Zaehringer, U.; Sperling, P.; Heinz, E. Identification and characterization of a sphingolipid delta 4-desaturase family (2002), J. Biol. Chem., 277, 25512-25518.
[Causeret 2000] Causeret, C.; Geeraert, L.; Van der Hoeven, G.; Mannaerts, G.; Van Veldhoven, P. Further characterization of rat dihydroceramide desaturase: Tissue distribution, subcellular localization, and substrate specificity (2000), Lipids, 35, 1117-1125.
[Ezanno 2012] Ezanno, H.; Le Bloch, J.; Beauchamp, E.; Lagadic-Gossmann, D.; Legrand, P.; Rioux, V. Myristic acid increases dihydroceramide DELTA4-desaturase 1 (DES1) activity in cultured rat hepatocytes (2012), Lipids, 47, 117-128.
[Zhu 2016] Zhu, Q.; Yang, J.; Zhu, R.; Jiang, X.; Li, W.; He, S.; Jin, J. Dihydroceramide-desaturase-1-mediated caspase 9 activation through ceramide plays a pivotal role in palmitic acid-induced HepG2 cell apoptosis (2016), Apoptosis, 21, 1033-1044 .
[Rodriguez-Cuenca 2015] Rodriguez-Cuenca, S.; Barbarroja, N.; Vidal-Puig, A. Dihydroceramide desaturase 1, the gatekeeper of ceramide induced lipotoxicity (2015), Biochim. Biophys. Acta, 1851, 40-50 .
[Casasampere 2017] Casasampere, M.; Ordonez, Y.F.; Casas, J.; Fabrias, G. Dihydroceramide desaturase inhibitors induce autophagy via dihydroceramide-dependent and independent mechanisms (2017), Biochim. Biophys. Acta, 1861, 264-275 .
[Pou 2017] Pou, A.; Abad, J.L.; Ordonez, Y.F.; Garrido, M.; Casas, J.; Fabrias, G.; Delgado, A. From the configurational preference of dihydroceramide desaturase-1 towards DELTA6-unsaturated substrates to the discovery of a new inhibitor (2017), Chem. Commun. (Camb.), 53, 4394-4397 .
[Casasampere 2016] Casasampere, M.; Ordonez, Y.F.; Pou, A.; Casas, J. Inhibitors of dihydroceramide desaturase 1 Therapeutic agents and pharmacological tools to decipher the role of dihydroceramides in cell biology (2016), Chem. Phys. Lipids, 197, 33-44 .
[Cingolani 2014] Cingolani, F.; Casasampere, M.; Sanllehi, P.; Casas, J.; Bujons, J.; Fabrias, G. Inhibition of dihydroceramide desaturase activity by the sphingosine kinase inhibitor SKI II (2014), J. Lipid Res., 55, 1711-1720 .
[Aurelio 2016] Aurelio, L.; Scullino, C.V.; Pitman, M.R.; Sexton, A.; Oliver, V.; Davies, L.; Rebello, R.J.; Furic, L.; Creek, D.J.; Pitson, S.M.; Flynn, B.L. From sphingosine kinase to dihydroceramide desaturase a structure-activity relationship (SAR) study of the enzyme inhibitory and anticancer activity of 4-((4-(4-chlorophenyl)thiazol-2-yl)amino)phenol (SKI-II) (2016), J. Med. Chem., 59, 965-984 .
[Jang 2017] Jang, Y.; Rao, X.; Jiang, Q. Gamma-tocotrienol profoundly alters sphingolipids in cancer cells by inhibition of dihydroceramide desaturase and possibly activation of sphingolipid hydrolysis during prolonged treatment (2017), J. Nutr. Biochem., 46, 49-56 .
[McNaughton 2016] McNaughton, M.; Pitman, M.; Pitson, S.M.; Pyne, N.J.; Pyne, S. Proteasomal degradation of sphingosine kinase 1 and inhibition of dihydroceramide desaturase by the sphingosine kinase inhibitors, SKi or ABC294640, induces growth arrest in androgen-independent LNCaP-AI prostate cancer cells (2016), Oncotarget, 7, 16663-16675 .
[Poliakov 2017] Poliakov, E.; Samuel, W.; Duncan, T.; Gutierrez, D.B.; Mata, N.L.; Redmond, T.M. Inhibitory effects of fenretinide metabolites N-[4-methoxyphenyl]retinamide (MPR) and 4-oxo-N-(4-hydroxyphenyl)retinamide (3-keto-HPR) on fenretinide molecular targets beta-carotene oxygenase 1, stearoyl-CoA desaturase 1 and dihydroceramide DELTA4-desaturase 1 (2017), PLoS ONE, 12, e0176487 .